Regulated operon: yugE
Species: Bacillus subtilis 168
Database: DBTBS 4.1

Genes
Genes Synonyms Direction Genome position Function COG ID
yugE mtnE - 3228431..3228691

 

Operon evidence: Genome analysis; upstream and downstream gene are on the opposite strand
Reference: Oudega B, et al. (1997), Genbank Z93934

Promoters

No Data

Terminator

Terminator sequence Absolute position Position from stop codon Free energy [kcal/mol] Downstream of
AAAAACCGGTTCAGCACCGGTTTTTTTGTTATTTG
     >>>>>     <<<<<
3228411..3228425
6..20
-8.1
yugE
